CYSLTR1 (Homo sapiens): relations recorded in PhosphoSitePlus

CYSLTR1 has its phosphorylation controlled by PRKCA [PMID 20164059, 22115753, 22230957, 24719451, 27251275].